Reaction: D-Glyceraldehyde 3-phosphate + DXP synthase <-> Enzyme-ligand complex (SABIO-RK)

Escherichia coli: 1-deoxy-D-xylulose-5-phosphate synthase (EC 2.2.1.7), dxs (P77488). Source: 1-Deoxy-D-xylulose 5-phosphate synthase catalyzes a novel random sequential mechanism (PMID 21878632).
  DXP synthase + D-Glyceraldehyde 3-phosphate => Enzyme-ligand complex